glucose-1-phosphate thymidylyltransferase
KEGG ortholog K00973
Symbol: rfbA, rmlA, rffH
EC: 2.7.7.24

Reactions catalysed:
- dTTP + D-Glucose 1-phosphate <=> Diphosphate + dTDP-glucose (R02328)

Pathways:
- Amino sugar and nucleotide sugar metabolism (map00520)
- Streptomycin biosynthesis (map00521)
- Polyketide sugar unit biosynthesis (map00523)
- Acarbose and validamycin biosynthesis (map00525)
- O-Antigen nucleotide sugar biosynthesis (map00541)
- Metabolic pathways (map01100)
- Biosynthesis of secondary metabolites (map01110)
- Biosynthesis of nucleotide sugars (map01250)

Modules:
- dTDP-L-Rha biosynthesis, Glc-1P => dTDP-L-Rha (M00793)
- dTDP-6-deoxy-L-Tal biosynthesis, Glc-1P => dTDP-6-deoxy-L-Tal (M01022)
- dTDP-D-Fuc3NAc biosynthesis, Glc-1P => dTDP-D-Fuc3NAc (M01023)
- dTDP-Qui3NAc biosynthesis, Glc-1P => dTDP-Qui3NAc (M01024)
- dTDP-D-Fuc4NAc biosynthesis, Glc-1P => dTDP-D-Fuc4NAc (M01025)
- dTDP-Qui4NAc biosynthesis, Glc-1P => dTDP-Qui4NAc (M01026)
- dTDP-D-Fucf biosynthesis, Glc-1P => dTDP-D-Fucf (M01027)

Functional classification:
- Enzymes > 2. Transferases > 2.7  Transferring phosphorus-containing groups > 2.7.7  Nucleotidyltransferases > 2.7.7.24  glucose-1-phosphate thymidylyltransferase

Genes in model organisms:
- Escherichia coli K-12 MG1655: rfbA, rffH
- Bacillus subtilis subsp. subtilis 168: spsI
- Mycobacterium tuberculosis H37Rv: rmlA
- Pseudomonas aeruginosa PAO1: rmlA
- Synechocystis sp. PCC 6803: rfbA

Cross-references:
- COG: COG1209
- GO: 0008879

References:
- Jiang XM et al. Structure and sequence of the rfb (O antigen) gene cluster of Salmonella serovar typhimurium (strain LT2). Mol Microbiol 5:695-713 (1991) PMID:1710759
